superpathway of guanosine nucleotides de novo biosynthesis I

Organisms with evidence: Homo sapiens, Escherichia coli str. K-12 substr. MG1655, Glycine max, Saccharomyces cerevisiae, Arabidopsis thaliana, Saccharomyces cerevisiae S288C
Source: MetaCyc
The source copy stores no step order; order and directions below are inferred from shared metabolites.

Steps:
1. IMP + H2O + NAD+ <=> XMP + NADH + H+ (EC 1.1.1.205; IMP-DEHYDROG-RXN)
   enzyme: inosine-5'-monophosphate dehydrogenase [Homo sapiens], encoded by IMPDH1 (P20839); inhibited by mizoribine 5'-monophosphate (competitive)
   enzyme: inosine-5'-monophosphate dehydrogenase, gene not recorded
   enzyme: inosine 5'-monophosphate dehydrogenase [Escherichia coli], encoded by guaB (b2508); activated by K+, Cs+, ammonium, Rb+; inhibited by ATP, GMP (competitive), ribavirin-5'-monophosphate, ppGpp (competitive), 3-deaza-GMP, XMP (competitive); located in cytosol
   enzyme: IMP dehydrogenase, gene not recorded (protein IMP dehydrogenase monomer)
   enzyme: inosine-5'-monophosphate dehydrogenase [Homo sapiens], encoded by IMPDH2 (P12268)
   enzyme: inosine 5'-monophosphate dehydrogenase [Glycine max], encoded by IMPDH
2. XMP + H2O + L-glutamine + ATP => 2 H+ + L-glutamate + GMP + diphosphate + AMP (EC 6.3.5.2; GMP-SYN-GLUT-RXN)
   enzyme: GMP synthase [Saccharomyces cerevisiae], encoded by GUA1 (YMR217W)
   enzyme: xanthosine-5'-phosphate:L-glutamine amido-ligase (AMP-forming) [Escherichia coli], encoded by guaA (b2507); cofactors: Mg2+; inhibited by 5,5'-dithio-bis-2-nitrobenzoate, 6-diazo-5-oxo-L-norleucine (irreversible), tris, 3-bromopyruvate, psicofuranine (irreversible), N2-hydroxyguanosine 5'-monophosphate (competitive), diphosphate (competitive), acivicin, p-chloromercuribenzoate; located in cytosol
3. ATP + GMP <=> ADP + GDP (EC 2.7.4.8; GUANYL-KIN-RXN)
   enzyme: guanylate kinase [Escherichia coli], encoded by gmk (b3648); cofactors: Mg2+; activated by ammonium, K+; inhibited by AMP, dGTP (competitive), IMP, dXMP, guanosine (competitive), GDP (competitive), GTP (competitive); located in cytosol
   enzyme: GMP kinase [Saccharomyces cerevisiae], encoded by GUK1 (YDR454C); cofactors: Mg2+
   enzyme: GMP kinase [Homo sapiens], encoded by GUK1 (Q16774); located in cytosol
   enzyme: GMP kinase [Arabidopsis thaliana], encoded by AGK1 (At2g41880)
4. GDP + a reduced thioredoxin => dGDP + an oxidized thioredoxin + H2O (EC 1.17.4.1; GDPREDUCT-RXN)
   enzyme: GDP reductase [Arabidopsis thaliana], encoded by RNR1 (At2g21790) + RNR2A (At3g23580); cofactors: binuclear non-heme iron cluster
   enzyme: GDP reductase [Escherichia coli], encoded by nrdA (b2234) + nrdB (b2235); located in cytosol
   enzyme: GDP reductase [Homo sapiens], encoded by RRM1 (P23921) + RRM2 (P31350); cofactors: binuclear non-heme iron cluster; located in cytosol
   enzyme: GDP reductase [Saccharomyces cerevisiae], encoded by RNR2 (YJL026W) + RNR4 (YGR180C) + RNR1 (YER070W), RNR3 (YIL066C)
5. ATP + dGDP => ADP + dGTP (EC 2.7.4.6; DGDPKIN-RXN)
   enzyme: dGDP kinase [Escherichia coli], encoded by ndk (b2518), adk (b0474); located in cytosol
   enzyme: dGDP kinase [Arabidopsis thaliana], encoded by NDPK1 (At4g09320)
   enzyme: dGDP kinase [Homo sapiens], encoded by NME1 (P15531) + NME2 (P22392)
   enzyme: dGDP kinase [Saccharomyces cerevisiae], encoded by YNK1 (YKL067W)
6. ATP + GDP => ADP + GTP (EC 2.7.4.6; GDPKIN-RXN)
   enzyme: GDP kinase [Saccharomyces cerevisiae], encoded by YNK1 (YKL067W)
   enzyme: GDP kinase [Escherichia coli], encoded by ndk (b2518), adk (b0474); located in cytosol
   enzyme: GDP kinase [Homo sapiens], encoded by NME1 (P15531) + NME2 (P22392)
   enzyme: GDP kinase [Arabidopsis thaliana], encoded by NDPK1 (At4g09320)

Genes (24): IMPDH1, guaB, IMPDH2, IMPDH, GUA1, guaA, gmk, GUK1, AGK1, RNR1, RNR2A, nrdA, nrdB, RRM1, RRM2, RNR2, RNR4, RNR3, ndk, NDPK1, NME1, NME2, adk, YNK1

Identifier: PWY-7228
Pathway class: Purine Nucleotide De Novo Biosynthesis
Sub-pathways: guanosine deoxyribonucleotides de novo biosynthesis I; guanosine ribonucleotides de novo biosynthesis
Linked pathways: IMP -> Inosine-5'-phosphate Biosynthesis
Expected taxonomic range: Archaea; Eukaryota; Bacteria
